Curated chemical-gene interactions, Comparative Toxicogenomics Database
Organism: Rattus norvegicus

The compound results in decreased secretion of protein:
- Adipoq (PMID 24412557)

Interactions in context:
- the compound inhibits the reaction [ammonium 2,3,3,3-tetrafluoro-2-(heptafluoropropoxy)-propanoate inhibits the reaction [ABCB1 protein results in increased transport of (N-5-(4-nitrobenzofurazan-7-yl)lysyl(8))cyclosporine]] (PMID 32212926)
- the compound inhibits the reaction [tetrabromobisphenol A results in increased expression of and results in increased activity of ABCB1A protein] (PMID 30830211)
- the compound inhibits the reaction [Rosiglitazone inhibits the reaction [Oxygen results in decreased expression of ACTA2 mRNA]] (PMID 16617452)
- the compound inhibits the reaction [Rosiglitazone inhibits the reaction [Oxygen results in decreased expression of ACTA2 protein]] (PMID 16617452)
- the compound inhibits the reaction [Rosiglitazone inhibits the reaction [Paraquat results in increased expression of ACTA2 mRNA]] (PMID 30797787)
- the compound inhibits the reaction [Rosiglitazone inhibits the reaction [Paraquat results in increased expression of ACTA2 protein]] (PMID 30797787)
- the compound inhibits the reaction [Rosiglitazone results in increased secretion of ADIPOQ protein] (PMID 24412557)
- the compound inhibits the reaction [15-deoxy-delta(12,14)-prostaglandin J2 inhibits the reaction [AGT protein results in increased expression of and results in increased secretion of SERPINE1 protein]] (PMID 18278065)
- the compound inhibits the reaction [15-deoxy-delta(12,14)-prostaglandin J2 inhibits the reaction [AGT protein results in increased expression of SERPINE1 mRNA]] (PMID 18278065)
- the compound inhibits the reaction [15-deoxyprostaglandin J2 inhibits the reaction [AGT protein results in increased expression of KLF5 mRNA]] (PMID 25874449)
- the compound inhibits the reaction [15-deoxyprostaglandin J2 inhibits the reaction [AGT protein results in increased expression of KLF5 protein]] (PMID 25874449)
- the compound inhibits the reaction [Rosiglitazone inhibits the reaction [AGT protein results in increased expression of and results in increased secretion of SERPINE1 protein]] (PMID 18278065)
- the compound inhibits the reaction [Rosiglitazone inhibits the reaction [AGT protein results in increased expression of KLF5 mRNA]] (PMID 25874449)
- the compound inhibits the reaction [Rosiglitazone inhibits the reaction [AGT protein results in increased expression of KLF5 protein]] (PMID 25874449)
- the compound inhibits the reaction [Rosiglitazone inhibits the reaction [AGT protein results in increased expression of SERPINE1 mRNA]] (PMID 18278065)
- the compound inhibits the reaction [Curcumin results in increased expression of BAX mRNA] (PMID 17531121)
- the compound inhibits the reaction [Curcumin results in increased expression of BAX protein] (PMID 17531121)
- the compound promotes the reaction [[Streptozocin co-treated with Isoproterenol] affects the expression of BAX protein] (PMID 24954035)
- Hesperidin inhibits the reaction [the compound promotes the reaction [[Streptozocin co-treated with Isoproterenol] affects the expression of BAX protein]] (PMID 24954035)
- the compound inhibits the reaction [Curcumin results in decreased expression of BCL2 mRNA] (PMID 17531121)
- the compound inhibits the reaction [Curcumin results in decreased expression of BCL2 protein] (PMID 17531121)
- the compound promotes the reaction [[Streptozocin co-treated with Isoproterenol] affects the expression of BCL2 protein] (PMID 24954035)
- Hesperidin inhibits the reaction [the compound promotes the reaction [[Streptozocin co-treated with Isoproterenol] affects the expression of BCL2 protein]] (PMID 24954035)
- [13-hydroperoxy-9,11-octadecadienoic acid co-treated with the compound] results in increased expression of CCL2 mRNA (PMID 22135674)
- [13-hydroperoxy-9,11-octadecadienoic acid co-treated with the compound] results in increased expression of CCL2 protein (PMID 22135674)
- the compound inhibits the reaction [Curcumin results in decreased expression of CCND1 mRNA] (PMID 17531121)
- the compound promotes the reaction [Vehicle Emissions results in increased expression of CD40 protein] (PMID 24192212)
- hydroxysafflor yellow A inhibits the reaction [the compound promotes the reaction [Particulate Matter results in increased expression of CD40 protein]] (PMID 24192212)
- hydroxysafflor yellow A inhibits the reaction [the compound promotes the reaction [Vehicle Emissions results in increased expression of CD40 protein]] (PMID 24192212)
- the compound promotes the reaction [Particulate Matter results in increased expression of CD40LG protein] (PMID 24192212)
- the compound promotes the reaction [Vehicle Emissions results in increased expression of CD40LG protein] (PMID 24192212)
- hydroxysafflor yellow A inhibits the reaction [the compound promotes the reaction [Particulate Matter results in increased expression of CD40LG protein]] (PMID 24192212)
- hydroxysafflor yellow A inhibits the reaction [the compound promotes the reaction [Vehicle Emissions results in increased expression of CD40LG protein]] (PMID 24192212)
- the compound inhibits the reaction [Rosmarinic Acid affects the expression of CRP protein] (PMID 28744220)
- [13-hydroperoxy-9,11-octadecadienoic acid co-treated with the compound] results in increased expression of EGR1 mRNA (PMID 22135674)
- [13-hydroperoxy-9,11-octadecadienoic acid co-treated with the compound] results in increased expression of EGR1 protein (PMID 22135674)
- the compound inhibits the reaction [Rosiglitazone results in increased expression of GCK mRNA] (PMID 18191635)
- the compound inhibits the reaction [Rosiglitazone results in increased expression of GCK protein] (PMID 18191635)
- the compound promotes the reaction [Particulate Matter results in increased expression of ICAM1 protein] (PMID 24192212)
- the compound promotes the reaction [Vehicle Emissions results in increased expression of ICAM1 protein] (PMID 24192212)
- hydroxysafflor yellow A inhibits the reaction [the compound promotes the reaction [Particulate Matter results in increased expression of ICAM1 protein]] (PMID 24192212)
- hydroxysafflor yellow A inhibits the reaction [the compound promotes the reaction [Vehicle Emissions results in increased expression of ICAM1 protein]] (PMID 24192212)
- the compound inhibits the reaction [[IL1B protein co-treated with Rosiglitazone] results in increased expression of PTGS2 protein] (PMID 12897060)
- the compound inhibits the reaction [Rosiglitazone inhibits the reaction [lipopolysaccharide, E coli O55-B5 results in increased secretion of IL1B protein]] (PMID 16539667)
- the compound inhibits the reaction [Rosiglitazone inhibits the reaction [lipopolysaccharide, E coli O55-B5 results in increased secretion of IL6 protein]] (PMID 16539667)
- the compound inhibits the reaction [Rosmarinic Acid affects the expression of IL6 protein] (PMID 28744220)
- the compound inhibits the reaction [Telmisartan inhibits the reaction [TNF protein results in increased expression of IL6 mRNA]] (PMID 19289654)
- the compound promotes the reaction [Particulate Matter results in increased expression of IL6 protein] (PMID 24192212)
- the compound promotes the reaction [Vehicle Emissions results in increased expression of IL6 protein] (PMID 24192212)
- hydroxysafflor yellow A inhibits the reaction [the compound promotes the reaction [Particulate Matter results in increased expression of IL6 protein]] (PMID 24192212)
- hydroxysafflor yellow A inhibits the reaction [the compound promotes the reaction [Vehicle Emissions results in increased expression of IL6 protein]] (PMID 24192212)
- the compound promotes the reaction [Particulate Matter results in increased expression of ITGB3 protein] (PMID 24192212)
- the compound promotes the reaction [Vehicle Emissions results in increased expression of ITGB3 protein] (PMID 24192212)
- hydroxysafflor yellow A inhibits the reaction [the compound promotes the reaction [Particulate Matter results in increased expression of ITGB3 protein]] (PMID 24192212)
- hydroxysafflor yellow A inhibits the reaction [the compound promotes the reaction [Vehicle Emissions results in increased expression of ITGB3 protein]] (PMID 24192212)
- the compound inhibits the reaction [Lovastatin results in increased expression of MBP mRNA] (PMID 20578043)
- the compound inhibits the reaction [Curcumin results in increased activity of MMP2 protein] (PMID 17531121)
- the compound inhibits the reaction [Curcumin results in increased activity of MMP9 protein] (PMID 17531121)
- the compound promotes the reaction [Particulate Matter results in increased expression of MMP9 protein] (PMID 24192212)
- the compound promotes the reaction [Vehicle Emissions results in increased expression of MMP9 protein] (PMID 24192212)
- hydroxysafflor yellow A inhibits the reaction [the compound promotes the reaction [Particulate Matter results in increased expression of MMP9 protein]] (PMID 24192212)
- hydroxysafflor yellow A inhibits the reaction [the compound promotes the reaction [Vehicle Emissions results in increased expression of MMP9 protein]] (PMID 24192212)
- the compound inhibits the reaction [Rosiglitazone inhibits the reaction [lipopolysaccharide, E coli O55-B5 results in increased activity of MPO protein]] (PMID 16215386)
- the compound inhibits the reaction [Rosiglitazone results in increased expression of NEUROD1 mRNA] (PMID 18191635)
- the compound inhibits the reaction [Rosiglitazone results in increased expression of NEUROD1 protein] (PMID 18191635)
- the compound inhibits the reaction [monascin results in increased expression of NFE2L2 mRNA] (PMID 23954466)
- the compound inhibits the reaction [Rosiglitazone inhibits the reaction [lipopolysaccharide, E coli O55-B5 results in increased expression of NOS2 mRNA]] (PMID 16215386)
- the compound inhibits the reaction [Rosiglitazone inhibits the reaction [lipopolysaccharide, E coli O55-B5 results in increased expression of NOS2 protein]] (PMID 16215386)
- the compound inhibits the reaction [Cadmium Chloride results in increased expression of and results in increased cleavage of PARP1 protein] (PMID 28283887)
- the compound inhibits the reaction [Cadmium Chloride results in increased expression of PARP1 mRNA] (PMID 28283887)
- the compound inhibits the reaction [[lead acetate co-treated with Cadmium Chloride] results in increased expression of PARP1 mRNA] (PMID 28283887)
- the compound inhibits the reaction [[lead acetate co-treated with Cadmium Chloride] results in increased expression of PARP1 protein] (PMID 28283887)
- the compound inhibits the reaction [lead acetate results in increased cleavage of PARP1 protein] (PMID 28283887)
- the compound inhibits the reaction [[sodium arsenite co-treated with Cadmium Chloride] results in increased expression of PARP1 mRNA] (PMID 28283887)
- the compound inhibits the reaction [[sodium arsenite co-treated with Cadmium Chloride] results in increased expression of PARP1 protein] (PMID 28283887)
- the compound inhibits the reaction [[sodium arsenite co-treated with lead acetate co-treated with Cadmium Chloride] results in increased expression of and results in increased cleavage of PARP1 protein] (PMID 28283887)
- the compound inhibits the reaction [[sodium arsenite co-treated with lead acetate co-treated with Cadmium Chloride] results in increased expression of PARP1 mRNA] (PMID 28283887)
- the compound inhibits the reaction [[sodium arsenite co-treated with lead acetate co-treated with Cadmium Chloride] results in increased expression of PARP1 protein] (PMID 28283887)
- the compound inhibits the reaction [sodium arsenite results in increased cleavage of PARP1 protein] (PMID 28283887)
- the compound inhibits the reaction [Troglitazone results in increased expression of PARP1 mRNA] (PMID 28283887)
- the compound inhibits the reaction [Troglitazone results in increased expression of PARP1 protein] (PMID 28283887)
- the compound inhibits the reaction [Rosiglitazone inhibits the reaction [Oxygen results in decreased expression of PLIN2 mRNA]] (PMID 16617452)
- the compound inhibits the reaction [Rosiglitazone inhibits the reaction [Oxygen results in decreased expression of PLIN2 protein]] (PMID 16617452)
- the compound binds to and results in decreased activity of PPARG protein (PMID 28973641)
- [the compound binds to and results in decreased activity of PPARG protein] which results in decreased susceptibility to Rosiglitazone (PMID 19732122)
- the compound inhibits the reaction [Curcumin results in increased expression of PPARG mRNA] (PMID 17531121)
- the compound inhibits the reaction [Curcumin results in increased expression of PPARG protein] (PMID 17531121)
- the compound inhibits the reaction [Genistein results in increased activity of PPARG protein] (PMID 19903033)
- the compound inhibits the reaction [gypenoside LXXV binds to and results in increased activity of PPARG protein] (PMID 35192202)
- the compound inhibits the reaction [Pioglitazone affects the expression of PPARG mRNA] (PMID 28744220)
- the compound inhibits the reaction [Pioglitazone affects the expression of PPARG protein] (PMID 28744220)
- the compound inhibits the reaction [Rosiglitazone inhibits the reaction [Oxygen results in decreased expression of PPARG mRNA]] (PMID 16617452)
- the compound inhibits the reaction [Rosiglitazone inhibits the reaction [Oxygen results in decreased expression of PPARG protein]] (PMID 16617452)
- the compound inhibits the reaction [Rosiglitazone inhibits the reaction [Paraquat results in decreased expression of PPARG mRNA]] (PMID 30797787)
- the compound inhibits the reaction [Rosiglitazone inhibits the reaction [Paraquat results in decreased expression of PPARG protein]] (PMID 30797787)
- the compound inhibits the reaction [Rosmarinic Acid affects the expression of PPARG mRNA] (PMID 28744220)
- the compound inhibits the reaction [Rosmarinic Acid affects the expression of PPARG protein] (PMID 28744220)
- the compound inhibits the reaction [[Troglitazone results in increased activity of PPARG protein] inhibits the reaction [Lipopolysaccharides results in increased expression of TNF mRNA]] (PMID 21153920)
- the compound inhibits the reaction [[Troglitazone results in increased activity of PPARG protein] inhibits the reaction [Lipopolysaccharides results in increased secretion of TNF protein]] (PMID 21153920)
- the compound inhibits the reaction [[Troglitazone results in increased activity of PPARG protein] which results in increased expression of SFTPA1 mRNA] (PMID 21153920)
- the compound promotes the reaction [Particulate Matter results in decreased expression of PPARG protein] (PMID 24192212)
- the compound promotes the reaction [[Streptozocin co-treated with Isoproterenol] affects the expression of PPARG protein] (PMID 24954035)
- the compound promotes the reaction [Vehicle Emissions results in decreased expression of PPARG protein] (PMID 24192212)
- Hesperidin inhibits the reaction [the compound promotes the reaction [[Streptozocin co-treated with Isoproterenol] affects the expression of PPARG protein]] (PMID 24954035)
- hydroxysafflor yellow A inhibits the reaction [the compound promotes the reaction [Particulate Matter results in decreased expression of PPARG protein]] (PMID 24192212)
- hydroxysafflor yellow A inhibits the reaction [the compound promotes the reaction [Vehicle Emissions results in decreased expression of PPARG protein]] (PMID 24192212)
- the compound promotes the reaction [Particulate Matter results in decreased activity of PRKACA protein] (PMID 24192212)
- the compound promotes the reaction [Vehicle Emissions results in decreased activity of PRKACA protein] (PMID 24192212)
- hydroxysafflor yellow A inhibits the reaction [the compound promotes the reaction [Particulate Matter results in decreased activity of PRKACA protein]] (PMID 24192212)
- hydroxysafflor yellow A inhibits the reaction [the compound promotes the reaction [Vehicle Emissions results in decreased activity of PRKACA protein]] (PMID 24192212)
- the compound inhibits the reaction [Lovastatin results in increased expression of PTEN mRNA] (PMID 20578043)
- the compound inhibits the reaction [Rosiglitazone inhibits the reaction [Paraquat results in decreased expression of PTEN mRNA]] (PMID 30797787)
- the compound inhibits the reaction [Rosiglitazone inhibits the reaction [Paraquat results in decreased expression of PTEN protein]] (PMID 30797787)
- the compound inhibits the reaction [Rosiglitazone results in increased expression of PTGS2 protein] (PMID 12897060)
- the compound inhibits the reaction [Curcumin results in decreased expression of RELA protein] (PMID 17531121)
- the compound inhibits the reaction [Pioglitazone affects the expression of RELA mRNA] (PMID 28744220)
- the compound inhibits the reaction [Pioglitazone affects the expression of RELA protein] (PMID 28744220)
- the compound inhibits the reaction [Rosmarinic Acid affects the expression of RELA mRNA] (PMID 28744220)
- the compound inhibits the reaction [Rosmarinic Acid affects the expression of RELA protein] (PMID 28744220)
- the compound inhibits the reaction [Rosiglitazone results in increased expression of SLC2A2 mRNA] (PMID 18191635)
- the compound inhibits the reaction [Rosiglitazone results in increased expression of SLC2A2 protein] (PMID 18191635)
- the compound inhibits the reaction [Atorvastatin inhibits the reaction [Paraquat results in increased expression of TGFB1 mRNA]] (PMID 24161914)
- the compound inhibits the reaction [Rosiglitazone inhibits the reaction [Paraquat results in increased expression of TGFB1 mRNA]] (PMID 30797787)
- the compound inhibits the reaction [Rosiglitazone inhibits the reaction [Paraquat results in increased expression of TGFB1 protein]] (PMID 30797787)
- the compound inhibits the reaction [Curcumin results in decreased expression of TGFBR1 protein] (PMID 17531121)
- the compound inhibits the reaction [caryophyllene inhibits the reaction [lipopolysaccharide, E coli O55-B5 results in increased expression of TNF protein]] (PMID 30529211)
- the compound inhibits the reaction [Rosiglitazone inhibits the reaction [lipopolysaccharide, E coli O55-B5 results in increased secretion of TNF protein]] (PMID 16539667)
- the compound inhibits the reaction [Rosmarinic Acid affects the expression of TNF protein] (PMID 28744220)
- the compound promotes the reaction [Particulate Matter results in increased expression of TNF protein] (PMID 24192212)
- the compound promotes the reaction [Vehicle Emissions results in increased expression of TNF protein] (PMID 24192212)
- hydroxysafflor yellow A inhibits the reaction [the compound promotes the reaction [Particulate Matter results in increased expression of TNF protein]] (PMID 24192212)
- hydroxysafflor yellow A inhibits the reaction [the compound promotes the reaction [Vehicle Emissions results in increased expression of TNF protein]] (PMID 24192212)
- the compound inhibits the reaction [perfluorooctane sulfonic acid results in increased expression of UCP2 mRNA] (PMID 23500012)
- the compound promotes the reaction [Particulate Matter results in increased expression of VCAM1 protein] (PMID 24192212)
- the compound promotes the reaction [Vehicle Emissions results in increased expression of VCAM1 protein] (PMID 24192212)
- hydroxysafflor yellow A inhibits the reaction [the compound promotes the reaction [Particulate Matter results in increased expression of VCAM1 protein]] (PMID 24192212)
- hydroxysafflor yellow A inhibits the reaction [the compound promotes the reaction [Vehicle Emissions results in increased expression of VCAM1 protein]] (PMID 24192212)

Effects on cell and tissue processes:
- the compound inhibits the reaction [[Cadmium Chloride co-treated with lead acetate] results in increased apoptotic process], in Brain, Astrocytes, Cells, Cultured (PMID 28283887)
- the compound inhibits the reaction [[Cadmium Chloride co-treated with sodium arsenite] results in increased apoptotic process], in Brain, Astrocytes, Cells, Cultured (PMID 28283887)
- the compound inhibits the reaction [Cadmium Chloride results in increased apoptotic process], in Brain, Astrocytes, Cells, Cultured (PMID 28283887)
- the compound inhibits the reaction [lead acetate results in increased apoptotic process], in Brain, Astrocytes, Cells, Cultured (PMID 28283887)
- the compound inhibits the reaction [Pioglitazone results in decreased apoptotic process], in Myocytes, Cardiac (PMID 28744220)
- the compound inhibits the reaction [Rosmarinic Acid results in decreased apoptotic process], in Myocytes, Cardiac (PMID 28744220)
- the compound inhibits the reaction [[sodium arsenate co-treated with lead acetate co-treated with Cadmium Chloride] results in increased apoptotic process], in Brain, Astrocytes, Cells, Cultured (PMID 28283887)
- the compound inhibits the reaction [[sodium arsenite co-treated with lead acetate] results in increased apoptotic process], in Brain, Astrocytes, Cells, Cultured (PMID 28283887)
- the compound inhibits the reaction [sodium arsenite results in increased apoptotic process], in Brain, Astrocytes, Cells, Cultured (PMID 28283887)
- the compound inhibits the reaction [Telmisartan results in decreased apoptotic process], in Heart (PMID 20307515)
- the compound inhibits the reaction [Troglitazone results in increased apoptotic process], in Brain, Astrocytes, Cells, Cultured (PMID 28283887)
- the compound inhibits the reaction [Clofazimine results in decreased bone regeneration], in Femur (PMID 31393584)
- the compound promotes the reaction [Particulate Matter results in decreased cAMP biosynthetic process], in Blood Platelets (PMID 24192212)
- the compound promotes the reaction [Vehicle Emissions results in decreased cAMP biosynthetic process], in Blood Platelets (PMID 24192212)
- hydroxysafflor yellow A inhibits the reaction [the compound promotes the reaction [Particulate Matter results in decreased cAMP biosynthetic process]], in Blood Platelets (PMID 24192212)
- hydroxysafflor yellow A inhibits the reaction [the compound promotes the reaction [Vehicle Emissions results in decreased cAMP biosynthetic process]], in Blood Platelets (PMID 24192212)
- the compound inhibits the reaction [NP00111 inhibits the reaction [[Oxygen deficiency co-treated with Glucose deficiency] results in increased cell death]], in Hippocampus (PMID 18471812)
- the compound inhibits the reaction [Rosiglitazone inhibits the reaction [[Oxygen deficiency co-treated with Glucose deficiency] results in increased cell death]], in Hippocampus (PMID 18471812)
- the compound inhibits the reaction [9-deoxy-delta-9-prostaglandin D2 inhibits the reaction [Nicotine results in increased cell population proliferation]], in Pulmonary Alveoli (PMID 17215434)
- the compound inhibits the reaction [Lovastatin results in decreased cell population proliferation], in Neuroglia, Cell Line, Transformed (PMID 20578043)
- the compound inhibits the reaction [Rosiglitazone inhibits the reaction [AGT protein results in increased cell population proliferation]], in Muscle, Smooth, Vascular, Cells, Cultured (PMID 25874449)
- the compound inhibits the reaction [caryophyllene inhibits the reaction [lipopolysaccharide, E coli O55-B5 results in decreased cellular metabolic process]], in Brain, Neuroglia, Cell Line, Transformed (PMID 30529211)
- the compound inhibits the reaction [caryophyllene inhibits the reaction [[lipopolysaccharide, E coli O55-B5 affects glutathione metabolic process] which results in decreased abundance of Glutathione]], in Brain, Neuroglia, Cell Line, Transformed (PMID 30529211)
- [Hesperidin co-treated with the compound] inhibits the reaction [[Streptozocin co-treated with Isoproterenol] affects lactate dehydrogenase activity], in Myocardium (PMID 24954035)
- the compound inhibits the reaction [Clofazimine results in increased lipid droplet formation], in Bone Marrow, Mesenchymal Stem Cells (PMID 31393584)
- the compound inhibits the reaction [Rosiglitazone results in increased lipid droplet formation], in Bone Marrow, Mesenchymal Stem Cells (PMID 31393584)
- the compound affects negative regulation of adiponectin secretion, in Intra-Abdominal Fat (PMID 24412557)
- the compound inhibits the reaction [Rosiglitazone inhibits the reaction [Paraquat results in increased negative regulation of respiratory gaseous exchange]], in Lung (PMID 30797787)
- the compound results in increased negative regulation of response to drug, in Lung (PMID 30797787)
- [the compound results in increased negative regulation of response to drug] which results in decreased susceptibility to Rosiglitazone, in Lung (PMID 30797787)
- the compound inhibits the reaction [caryophyllene inhibits the reaction [[lipopolysaccharide, E coli O55-B5 affects nitric oxide metabolic process] which results in increased abundance of Nitric Oxide]], in Brain, Neuroglia, Cell Line, Transformed (PMID 30529211)
- the compound promotes the reaction [Particulate Matter promotes the reaction [Adenosine Diphosphate results in increased platelet aggregation]], in Blood Platelets (PMID 24192212)
- the compound promotes the reaction [Vehicle Emissions promotes the reaction [Adenosine Diphosphate results in increased platelet aggregation]], in Blood Platelets (PMID 24192212)
- hydroxysafflor yellow A inhibits the reaction [the compound promotes the reaction [Particulate Matter promotes the reaction [Adenosine Diphosphate results in increased platelet aggregation]]], in Blood Platelets (PMID 24192212)
- hydroxysafflor yellow A inhibits the reaction [the compound promotes the reaction [Vehicle Emissions promotes the reaction [Adenosine Diphosphate results in increased platelet aggregation]]], in Blood Platelets (PMID 24192212)
- the compound promotes the reaction [Particulate Matter results in increased platelet formation], in Plasma (PMID 24192212)
- the compound promotes the reaction [Vehicle Emissions results in increased platelet formation], in Plasma (PMID 24192212)
- hydroxysafflor yellow A inhibits the reaction [the compound promotes the reaction [Particulate Matter results in increased platelet formation]], in Plasma (PMID 24192212)
- hydroxysafflor yellow A inhibits the reaction [the compound promotes the reaction [Vehicle Emissions results in increased platelet formation]], in Plasma (PMID 24192212)
- the compound inhibits the reaction [Rosiglitazone affects positive regulation of adiponectin secretion], in Intra-Abdominal Fat (PMID 24412557)
- the compound results in increased positive regulation of cell migration, in Kidney Tubules, Epithelial Cells, Cell Line (PMID 28973641)
- the compound inhibits the reaction [Rosiglitazone inhibits the reaction [Paraquat results in increased positive regulation of collagen biosynthetic process]], in Lung (PMID 30797787)
- the compound inhibits the reaction [Rosiglitazone inhibits the reaction [[Paraquat results in increased positive regulation of collagen biosynthetic process] which results in increased abundance of Hydroxyproline]], in Lung (PMID 30797787)
- the compound results in increased positive regulation of epithelial to mesenchymal transition, in Kidney Tubules, Epithelial Cells, Cell Line (PMID 28973641)
- the compound inhibits the reaction [Clofazimine results in increased positive regulation of fat cell differentiation], in Bone Marrow, Mesenchymal Stem Cells (PMID 31393584)
- the compound inhibits the reaction [Rosiglitazone results in increased positive regulation of fat cell differentiation], in Bone Marrow, Mesenchymal Stem Cells (PMID 31393584)
- the compound inhibits the reaction [[gypenoside LXXV results in increased positive regulation of glucose import] which results in increased uptake of Deoxyglucose], in Cerebral Cortex, Neurons, Cells, Cultured (PMID 35192202)
- the compound inhibits the reaction [caryophyllene inhibits the reaction [[lipopolysaccharide, E coli O55-B5 affects reactive oxygen species metabolic process] which results in increased abundance of Reactive Oxygen Species]], in Brain, Neuroglia, Cell Line, Transformed (PMID 30529211)
- the compound inhibits the reaction [Telmisartan results in decreased response to oxidative stress], in Heart (PMID 20307515)
- the compound inhibits the reaction [chrysin inhibits the reaction [Fructose results in increased vasoconstriction]], in Aorta (PMID 25169908)

Compound: 2-chloro-5-nitrobenzanilide (MeSH C457499)
